MNXR118584: reaction in the MetaNetX namespace

Reaction: UV light (MNXM22409) + ergosterol (MNXM741449) = vitamin D2 (MNXM730751)
Not balanced or not checked.
Compounds:
- UV light (MNXM22409; metacycM:UV-Light)
- ergosterol (MNXM741449; chebi:16933), C28H44O, charge 0, SMILES CC(C)[C@@H](C)/C=C/[C@@H](C)[C@H]1CC[C@H]2C3=CC=C4C[C@@H](O)CC[C@]4(C)[C@H]3CC[C@]12C
- vitamin D2 (MNXM730751; chebi:28934), C28H44O, charge 0, SMILES C=C1CC[C@H](O)C/C1=C/C=C1\CCC[C@]2(C)[C@@H]([C@H](C)/C=C/[C@H](C)C(C)C)CC[C@@H]12

The same reaction in each source database:
- MetaCyc RXN-14252: ergosterol + UV light => vitamin D2
- ModelSEED rxn42193: Ergosterol + UV = Vitamin D2
